L-leucine biosynthesis in Parabacteroides distasonis (strain ATCC 8503 / DSM 20701 / CIP 104284 / JCM 5825 / NCTC 11152)

Class: Amino-acid biosynthesis

Sub-pathway: L-leucine from 3-methyl-2-oxobutanoate
Step 1 of 4: 2-isopropylmalate synthase, gene leuA (BDI_2064), UniProt A6LDN1, EC 2.3.3.13
  3-methyl-2-oxobutanoate + acetyl-CoA + H2O = (2S)-2-isopropylmalate + CoA + H(+) [RHEA:21524]
  Cofactors: Mn(2+)
  Location: Cytoplasm
  Evidence for the pathway: by sequence model
